Reaction: IDH1 + Fab ID7 <-> Enzyme-ligand complex (SABIO-RK)

Homo sapiens: isocitrate dehydrogenase (NADP+) (EC 1.1.1.42), IDH1 (O75874). Source: Targeted rescue of cancer-associated IDH1 mutant activity using an engineered synthetic antibody (PMID 28373671).
  Fab ID7 + IDH1 => Enzyme-ligand complex